SBML model, repository sybila/biodivine-boolean-models: Regan2022 - Mechanosensitive EMT model with autocrine TGFbeta signaling (part 1 of 3)

Publication: PMID 36968076

This model is an expansion of the Regan2022 - Mechanosensitive EMT model (MODEL2208050001); it includes a TGFβ signaling module and autocrine signaling in mesenchymal cells. The expanded 150-node (630 link) modular model undergoes EMT triggered by biomechanical and growth signaling crosstalk, or by TGFβ. As its predecessor, this model also reproduces the ability of the core EMT transcriptional network to maintain distinct epithelial, hybrid E/M and mesenchymal states, as well as EMT driven by mitogens such as EGF on stiff ECM. We also reproduce the observed lack of stepwise MET, in that our model's dynamics does not pass through the hybrid E/M state during MET. We show that in the absence of strong autocrine signals such as TGFβ (not included in this version), cells cannot maintain their mesenchymal state in the absence of mitogens, on softer matrices, or at high cell density. In contrast, potent autocrine signaling can stabilize the mesenchymal state in all but very dense monolayers on soft ECM. This expanded model also reproduces the inhibitory effects of TGFβ on proliferation and anoikis resistance in mesenchymal cells, as well as its ability to trigger apoptosis on soft ECM vs. EMT on stiff matrices. The model offers several experimentally testable predictions related to the effect of neighbors on partial vs. full EMT, the tug of war between mitosis and the maintenance of migratory hybrid E/M states, as well as cell cycle defects in dynamic, heterogeneous populations of epithelial, hybrid E/M and mesenchymal cells.


Species
- CellDensity_High: levels 0-1
- CellDensity_Low: levels 0-1
- Stiff_ECM: levels 0-1
- ECM: levels 0-1
- GF: levels 0-1
- GF_High: levels 0-1
- RTK: levels 0-1
- Shc: levels 0-1
- Grb2: levels 0-1
- SOS: levels 0-1
- Ras: levels 0-1
- RAF: levels 0-1
- MEK: levels 0-1
- ERK: levels 0-1
- mTORC2: levels 0-1
- PI3K: levels 0-1
- PIP3: levels 0-1
- PDK1: levels 0-1
- AKT_B: levels 0-1
- p110_H: levels 0-1
- PI3K_H: levels 0-1
- AKT_H: levels 0-1
- FoxO3: levels 0-1
- PLCgamma: levels 0-1
- IP3: levels 0-1
- Ca2p: levels 0-1
- Nedd4L: levels 0-1
- FoxO1: levels 0-1
- p21_mRNA: levels 0-1
- TSC2: levels 0-1
- PRAS40: levels 0-1
- DAG: levels 0-1
- Rheb: levels 0-1
- mTORC1: levels 0-1
- S6K: levels 0-1
- h_4EBP1: levels 0-1
- eIF4E: levels 0-1
- GSK3: levels 0-1
- Integrin: levels 0-1
- ILK: levels 0-1
- FAK: levels 0-1
- Src: levels 0-1
- Nectin3: levels 0-1
- Necl5: levels 0-1
- SPRY2: levels 0-1
- J_Ecadherin: levels 0-1
- J_bcatenin: levels 0-1
- J_acatenin: levels 0-1
- FocalAdhesions: levels 0-1
- Stress_Fibers: levels 0-1
- YAP: levels 0-1
- TRIO: levels 0-1
- WT1: levels 0-1
- TAZ: levels 0-1
- Ecadherin_mRNA_H: levels 0-1
- ApicalBasal_Pol: levels 0-1
- Mst1_2: levels 0-1
- Lats1_2: levels 0-1
- AMOT: levels 0-1
- miR_29c: levels 0-1
- PTEN_c: levels 0-1
- Merlin: levels 0-1
- IQGAP1_LeadingE: levels 0-1
- Horizontal_Pol: levels 0-1
- Rac1: levels 0-1
- PAK1: levels 0-1
- Fast_Migration: levels 0-1
- IKKa: levels 0-1
- NfkB: levels 0-1
- c_Myb: levels 0-1
- MCRIP1: levels 0-1
- N_bcatenin: levels 0-1
- TGFb_ext: levels 0-1
- Self_Loop: levels 0-1
- TGF_bRII: levels 0-1
- TGF_bRI: levels 0-1
- SMAD2_3_4: levels 0-1
- HMGA2: levels 0-1
- ILK_Rictor: levels 0-1
- p15: levels 0-1
- DUSP4: levels 0-1
- Runx1: levels 0-1
- SNAI1: levels 0-1
- LEF1: levels 0-1
- SNAI2: levels 0-1
- Twist: levels 0-1
- miR_34: levels 0-1
- miR_200: levels 0-1
- ZEB1_H: levels 0-1
- ZEB1: levels 0-1
- N_bcatenin_H: levels 0-1
- Ecadherin_mRNA: levels 0-1
- b_catenin_TCF4: levels 0-1
- TGFb_secr: levels 0-1
- p21: levels 0-1
- pRB: levels 0-1
- p27Kip1: levels 0-1
- Myc: levels 0-1
- CyclinD1: levels 0-1
- E2F1: levels 0-1
- CyclinE: levels 0-1
- ORC: levels 0-1
- Cdc6: levels 0-1
- Cdt1: levels 0-1
- Pre_RC: levels 0-1
- geminin: levels 0-1
- CyclinA_mRNA: levels 0-1
- Emi1: levels 0-1
- FoxM1: levels 0-1
- Cdc25A: levels 0-1
- Wee1: levels 0-1
- Cdc25B: levels 0-1
- Plk1: levels 0-1
- CyclinA: levels 0-1
- Cdc25C: levels 0-1
- CyclinB: levels 0-1
- UbcH10: levels 0-1
- Cdk1: levels 0-1
- pAPC: levels 0-1
- Cdc20: levels 0-1
- Cdh1: levels 0-1
- Replication: levels 0-1
- ATR: levels 0-1
- CHK1: levels 0-1
- f4N_DNA: levels 0-1
- Mad2: levels 0-1
- U_Kinetochores: levels 0-1
- A_Kinetochores: levels 0-1
- Plk1_H: levels 0-1
- Ect2: levels 0-1
- Cytokinesis: levels 0-1
- Trail: levels 0-1
- DR4_5: levels 0-1
- Casp8: levels 0-1
- Casp2: levels 0-1
- MCL_1: levels 0-1
- BCLXL: levels 0-1
- BCL2: levels 0-1
- BAD: levels 0-1
- BIK: levels 0-1
- BIM: levels 0-1
- BID: levels 0-1
- BAK: levels 0-1
- BAX: levels 0-1
- Cyto_C: levels 0-1
- SMAC: levels 0-1
- IAPs: levels 0-1
- Casp9: levels 0-1
- Casp3: levels 0-1
- CAD: levels 0-1

Logical rules
- CellDensity_Low: level 1 if CellDensity_High = 0 and CellDensity_Low = 1 or CellDensity_High = 1; otherwise 0
   inputs: CellDensity_High (activates), CellDensity_Low (activates)
- ECM: level 1 if Stiff_ECM = 0 and ECM = 1 or Stiff_ECM = 1; otherwise 0
   inputs: Stiff_ECM (activates), ECM (activates)
- GF: level 1 if GF = 0 and GF_High = 1 or GF = 1; otherwise 0
   inputs: GF (activates), GF_High (activates)
- RTK: level 1 if GF = 0 and GF_High = 1 and CAD = 0 or GF = 1 and CAD = 0; otherwise 0
   inputs: GF (activates), GF_High (activates), CAD (inhibits)
- Shc: level 1 if GF_High = 0 and FAK = 0 and Src = 1 and TGF_bRII = 1 and TGF_bRI = 1 or GF_High = 0 and FAK = 1 and TGF_bRII = 1 and TGF_bRI = 1 or GF_High = 1 and RTK = 0 and FAK = 0 and Src = 1 and TGF_bRII = 1 and TGF_bRI = 1 or GF_High = 1 and RTK = 0 and FAK = 1 and TGF_bRII = 1 and TGF_bRI = 1 or GF_High = 1 and RTK = 1 and FAK = 0 and Src = 1 or GF_High = 1 and RTK = 1 and FAK = 1; otherwise 0
   inputs: GF_High (activates), RTK (activates), FAK (activates), Src (activates), TGF_bRII (activates), TGF_bRI (activates)
- Grb2: level 1 if RTK = 0 and Shc = 1 and TGF_bRII = 1 and TGF_bRI = 1 or RTK = 1 and Shc = 1; otherwise 0
   inputs: RTK (activates), Shc (activates), TGF_bRII (activates), TGF_bRI (activates)
- SOS: level 1 if Grb2 = 1; otherwise 0
   inputs: Grb2 (activates)
- Ras: level 1 if Grb2 = 1 and SOS = 1 and Src = 1 and Merlin = 0 or Grb2 = 1 and SOS = 1 and Src = 1 and Merlin = 1 and IQGAP1_LeadingE = 0 and N_bcatenin_H = 1 or Grb2 = 1 and SOS = 1 and Src = 1 and Merlin = 1 and IQGAP1_LeadingE = 1; otherwise 0
   inputs: Grb2 (activates), SOS (activates), Src (activates), Merlin (inhibits), IQGAP1_LeadingE (activates), N_bcatenin_H (activates)
- RAF: level 1 if Ras = 1 and SPRY2 = 0 and Casp3 = 0; otherwise 0
   inputs: Ras (activates), SPRY2 (inhibits), Casp3 (inhibits)
- MEK: level 1 if RAF = 1; otherwise 0
   inputs: RAF (activates)
- ERK: level 1 if MEK = 1 and FocalAdhesions = 0 and DUSP4 = 0 and BIK = 0 or MEK = 1 and FocalAdhesions = 0 and DUSP4 = 1 and N_bcatenin_H = 1 and BIK = 0 or MEK = 1 and FocalAdhesions = 1 and BIK = 0; otherwise 0
   inputs: MEK (activates), FocalAdhesions (activates), DUSP4 (inhibits), N_bcatenin_H (activates), BIK (inhibits)
- mTORC2: level 1 if PIP3 = 0 and S6K = 0 or PIP3 = 1; otherwise 0
   inputs: PIP3 (activates), S6K (inhibits)
- PI3K: level 1 if RTK = 0 and Ras = 0 and TGF_bRII = 1 and TGF_bRI = 1 or RTK = 0 and Ras = 1 and FAK = 0 and Src = 0 and TGF_bRII = 1 and TGF_bRI = 1 or RTK = 0 and Ras = 1 and FAK = 0 and Src = 1 or RTK = 0 and Ras = 1 and FAK = 1 or RTK = 1 and FAK = 0 and Src = 0 and TGF_bRII = 1 and TGF_bRI = 1 or RTK = 1 and FAK = 0 and Src = 1 or RTK = 1 and FAK = 1; otherwise 0
   inputs: RTK (activates), Ras (activates), FAK (activates), Src (activates), TGF_bRII (activates), TGF_bRI (activates)
- PIP3: level 1 if PI3K = 0 and PI3K_H = 1 or PI3K = 1; otherwise 0
   inputs: PI3K (activates), PI3K_H (activates)
- PDK1: level 1 if PI3K = 1 and PIP3 = 1; otherwise 0
   inputs: PI3K (activates), PIP3 (activates)
- AKT_B: level 1 if mTORC2 = 0 and PIP3 = 1 and PDK1 = 1 and Casp3 = 0 or mTORC2 = 1 and PIP3 = 1 and Casp3 = 0; otherwise 0
   inputs: mTORC2 (activates), PIP3 (activates), PDK1 (activates), Casp3 (inhibits)
- p110_H: level 1 if p110_H = 0 and FoxO3 = 1 and Nedd4L = 0 and YAP = 1 or p110_H = 1 and FoxO3 = 0 and Nedd4L = 0 and YAP = 1 or p110_H = 1 and FoxO3 = 1 and YAP = 1; otherwise 0
   inputs: p110_H (activates), FoxO3 (activates), Nedd4L (inhibits), YAP (activates)
- PI3K_H: level 1 if RTK = 0 and Ras = 1 and PI3K = 1 and p110_H = 1 and PTEN_c = 0 and TGF_bRII = 1 and TGF_bRI = 1 or RTK = 1 and Ras = 1 and PI3K = 1 and p110_H = 1 and PTEN_c = 0; otherwise 0
   inputs: RTK (activates), Ras (activates), PI3K (activates), p110_H (activates), PTEN_c (inhibits), TGF_bRII (activates), TGF_bRI (activates)
- AKT_H: level 1 if Ras = 0 and mTORC2 = 0 and PI3K = 0 and PIP3 = 1 and PDK1 = 1 and AKT_B = 1 and p110_H = 1 and PI3K_H = 1 and PAK1 = 1 and ILK_Rictor = 1 or Ras = 0 and mTORC2 = 0 and PI3K = 1 and PIP3 = 1 and PDK1 = 1 and AKT_B = 1 and p110_H = 1 and PAK1 = 1 and ILK_Rictor = 1 or Ras = 0 and mTORC2 = 1 and PI3K = 0 and PIP3 = 1 and PDK1 = 1 and AKT_B = 1 and p110_H = 1 and PI3K_H = 1 and PAK1 = 1 or Ras = 0 and mTORC2 = 1 and PI3K = 1 and PIP3 = 1 and PDK1 = 1 and AKT_B = 1 and p110_H = 1 and PI3K_H = 0 and PAK1 = 1 and ILK_Rictor = 1 or Ras = 0 and mTORC2 = 1 and PI3K = 1 and PIP3 = 1 and PDK1 = 1 and AKT_B = 1 and p110_H = 1 and PI3K_H = 1 and PAK1 = 1 or Ras = 1 and mTORC2 = 0 and PI3K = 0 and PIP3 = 1 and PDK1 = 1 and AKT_B = 1 and p110_H = 1 and PI3K_H = 1 and ILK_Rictor = 1 or Ras = 1 and mTORC2 = 0 and PI3K = 1 and PIP3 = 1 and PDK1 = 1 and AKT_B = 1 and p110_H = 1 and ILK_Rictor = 1 or Ras = 1 and mTORC2 = 1 and PI3K = 0 and PIP3 = 1 and PDK1 = 1 and AKT_B = 1 and p110_H = 1 and PI3K_H = 1 or Ras = 1 and mTORC2 = 1 and PI3K = 1 and PIP3 = 1 and PDK1 = 1 and AKT_B = 1 and p110_H = 1 and PI3K_H = 0 and ILK_Rictor = 1 or Ras = 1 and mTORC2 = 1 and PI3K = 1 and PIP3 = 1 and PDK1 = 1 and AKT_B = 1 and p110_H = 1 and PI3K_H = 1; otherwise 0
   inputs: Ras (activates), mTORC2 (activates), PI3K (activates), PIP3 (activates), PDK1 (activates), AKT_B (activates), p110_H (activates), PI3K_H (activates), PAK1 (activates), ILK_Rictor (activates)
- FoxO3: level 1 if ERK = 0 and AKT_B = 0 and AKT_H = 0 or ERK = 0 and AKT_B = 0 and AKT_H = 1 and Plk1 = 0 and Plk1_H = 0 or ERK = 0 and AKT_B = 1 and AKT_H = 0 or ERK = 1 and AKT_H = 0 and Plk1 = 0 or ERK = 1 and AKT_H = 0 and Plk1 = 1 and Plk1_H = 0; otherwise 0
   inputs: ERK (inhibits), AKT_B (inhibits), AKT_H (inhibits), Plk1 (inhibits), Plk1_H (inhibits)
- PLCgamma: level 1 if GF_High = 1 and RTK = 1 and Grb2 = 1 and PIP3 = 1 and p110_H = 1 and PI3K_H = 1; otherwise 0
   inputs: GF_High (activates), RTK (activates), Grb2 (activates), PIP3 (activates), p110_H (activates), PI3K_H (activates)
- IP3: level 1 if PLCgamma = 1; otherwise 0
   inputs: PLCgamma (activates)
- Ca2p: level 1 if IP3 = 1; otherwise 0
   inputs: IP3 (activates)
- Nedd4L: level 1 if IP3 = 1 and Ca2p = 1; otherwise 0
   inputs: IP3 (activates), Ca2p (activates)
- FoxO1: level 1 if AKT_H = 0 and Plk1 = 0; otherwise 0
   inputs: AKT_H (inhibits), Plk1 (inhibits)
- p21_mRNA: level 1 if FoxO3 = 0 and FoxO1 = 1 and SMAD2_3_4 = 0 and ZEB1_H = 0 and Myc = 0 or FoxO3 = 0 and FoxO1 = 1 and SMAD2_3_4 = 1 and ZEB1_H = 0 or FoxO3 = 1 and FoxO1 = 0 and SMAD2_3_4 = 0 and ZEB1_H = 0 and Myc = 0 or FoxO3 = 1 and FoxO1 = 0 and SMAD2_3_4 = 1 and ZEB1_H = 0 or FoxO3 = 1 and FoxO1 = 1 and ZEB1_H = 0; otherwise 0
   inputs: FoxO3 (activates), FoxO1 (activates), SMAD2_3_4 (activates), ZEB1_H (inhibits), Myc (inhibits)
- TSC2: level 1 if ERK = 0 and AKT_B = 0 or ERK = 0 and AKT_B = 1 and AKT_H = 0 or ERK = 1 and AKT_H = 0; otherwise 0
   inputs: ERK (inhibits), AKT_B (inhibits), AKT_H (inhibits)
- PRAS40: level 1 if AKT_B = 0 and AKT_H = 0 or AKT_B = 1 and AKT_H = 0 and mTORC1 = 0; otherwise 0
   inputs: AKT_B (inhibits), AKT_H (inhibits), mTORC1 (inhibits)
- DAG: level 1 if PLCgamma = 1; otherwise 0
   inputs: PLCgamma (activates)
- Rheb: level 1 if TSC2 = 0 and DAG = 1; otherwise 0
   inputs: TSC2 (inhibits), DAG (activates)
- mTORC1: level 1 if PRAS40 = 0 and Rheb = 0 and GSK3 = 0 and E2F1 = 1 and Casp3 = 0 or PRAS40 = 0 and Rheb = 0 and GSK3 = 1 and E2F1 = 0 and CyclinB = 1 and Cdk1 = 1 and Casp3 = 0 or PRAS40 = 0 and Rheb = 0 and GSK3 = 1 and E2F1 = 1 and Casp3 = 0 or PRAS40 = 0 and Rheb = 1 and GSK3 = 0 and Merlin = 0 and Casp3 = 0 or PRAS40 = 0 and Rheb = 1 and GSK3 = 0 and Merlin = 1 and E2F1 = 1 and Casp3 = 0 or PRAS40 = 0 and Rheb = 1 and GSK3 = 1 and Merlin = 0 and Casp3 = 0 or PRAS40 = 0 and Rheb = 1 and GSK3 = 1 and Merlin = 1 and E2F1 = 0 and CyclinB = 1 and Cdk1 = 1 and Casp3 = 0 or PRAS40 = 0 and Rheb = 1 and GSK3 = 1 and Merlin = 1 and E2F1 = 1 and Casp3 = 0 or PRAS40 = 1 and GSK3 = 0 and E2F1 = 1 and Casp3 = 0 or PRAS40 = 1 and GSK3 = 1 and E2F1 = 0 and CyclinB = 1 and Cdk1 = 1 and Casp3 = 0 or PRAS40 = 1 and GSK3 = 1 and E2F1 = 1 and Casp3 = 0; otherwise 0
   inputs: PRAS40 (inhibits), Rheb (activates), GSK3 (activates), Merlin (inhibits), E2F1 (activates), CyclinB (activates), Cdk1 (activates), Casp3 (inhibits)
- S6K: level 1 if mTORC1 = 1 and Casp3 = 0; otherwise 0
   inputs: mTORC1 (activates), Casp3 (inhibits)
- h_4EBP1: level 1 if mTORC1 = 0 or mTORC1 = 1 and SMAD2_3_4 = 1; otherwise 0
   inputs: mTORC1 (inhibits), SMAD2_3_4 (activates)
- eIF4E: level 1 if h_4EBP1 = 0 and Casp3 = 0; otherwise 0
   inputs: h_4EBP1 (inhibits), Casp3 (inhibits)
- GSK3: level 1 if ERK = 0 and AKT_H = 0 or ERK = 1 and AKT_H = 0 and S6K = 0; otherwise 0
   inputs: ERK (inhibits), AKT_H (inhibits), S6K (inhibits)
- Integrin: level 1 if ECM = 1; otherwise 0
   inputs: ECM (activates)
- ILK: level 1 if Integrin = 1; otherwise 0
   inputs: Integrin (activates)
- FAK: level 1 if Integrin = 1 and CyclinB = 0 and Casp3 = 0 or Integrin = 1 and CyclinB = 1 and Cdk1 = 0 and Casp3 = 0; otherwise 0
   inputs: Integrin (activates), CyclinB (inhibits), Cdk1 (inhibits), Casp3 (inhibits)
- Src: level 1 if RTK = 0 and Integrin = 0 and TGF_bRII = 0 and CyclinB = 1 and Cdk1 = 1 or RTK = 0 and Integrin = 0 and TGF_bRII = 1 and TGF_bRI = 0 and CyclinB = 1 and Cdk1 = 1 or RTK = 0 and Integrin = 0 and TGF_bRII = 1 and TGF_bRI = 1 or RTK = 0 and Integrin = 1 and FAK = 0 and TGF_bRII = 0 and CyclinB = 1 and Cdk1 = 1 or RTK = 0 and Integrin = 1 and FAK = 0 and TGF_bRII = 1 and TGF_bRI = 0 and CyclinB = 1 and Cdk1 = 1 or RTK = 0 and Integrin = 1 and FAK = 0 and TGF_bRII = 1 and TGF_bRI = 1 or RTK = 0 and Integrin = 1 and FAK = 1 or RTK = 1 and Integrin = 0 and TGF_bRII = 0 and CyclinB = 1 and Cdk1 = 1 or RTK = 1 and Integrin = 0 and TGF_bRII = 1 and TGF_bRI = 0 and CyclinB = 1 and Cdk1 = 1 or RTK = 1 and Integrin = 0 and TGF_bRII = 1 and TGF_bRI = 1 or RTK = 1 and Integrin = 1; otherwise 0
   inputs: RTK (activates), Integrin (activates), FAK (activates), TGF_bRII (activates), TGF_bRI (activates), CyclinB (activates), Cdk1 (activates)
- Nectin3: level 1 if CellDensity_High = 0 and CellDensity_Low = 1 or CellDensity_High = 1; otherwise 0
   inputs: CellDensity_High (activates), CellDensity_Low (activates)
- Necl5: level 1 if CellDensity_High = 0 or CellDensity_High = 1 and Nectin3 = 0 or CellDensity_High = 1 and Nectin3 = 1 and FocalAdhesions = 1; otherwise 0
   inputs: CellDensity_High (inhibits), Nectin3 (inhibits), FocalAdhesions (activates)
- SPRY2: level 1 if RTK = 1 and Src = 1 and Necl5 = 0; otherwise 0
   inputs: RTK (activates), Src (activates), Necl5 (inhibits)
- J_Ecadherin: level 1 if Nectin3 = 1 and Ecadherin_mRNA_H = 0 and Ecadherin_mRNA = 1 and Casp3 = 0 or Nectin3 = 1 and Ecadherin_mRNA_H = 1 and Casp3 = 0; otherwise 0
   inputs: Nectin3 (activates), Ecadherin_mRNA_H (activates), Ecadherin_mRNA (activates), Casp3 (inhibits)
- J_bcatenin: level 1 if J_Ecadherin = 1 and Casp3 = 0; otherwise 0
   inputs: J_Ecadherin (activates), Casp3 (inhibits)
- J_acatenin: level 1 if J_bcatenin = 1; otherwise 0
   inputs: J_bcatenin (activates)
- FocalAdhesions: level 1 if Stiff_ECM = 0 and ECM = 1 and Integrin = 1 and FAK = 1 and YAP = 1 and IQGAP1_LeadingE = 1 and Rac1 = 1 or Stiff_ECM = 1 and ECM = 1 and Integrin = 1 and FAK = 1; otherwise 0
   inputs: Stiff_ECM (activates), ECM (activates), Integrin (activates), FAK (activates), YAP (activates), IQGAP1_LeadingE (activates), Rac1 (activates)
- Stress_Fibers: level 1 if CellDensity_High = 0 and Stiff_ECM = 1 and FocalAdhesions = 1; otherwise 0
   inputs: CellDensity_High (inhibits), Stiff_ECM (activates), FocalAdhesions (activates)
- YAP: level 1 if J_acatenin = 0 and FocalAdhesions = 1 and Stress_Fibers = 1 or J_acatenin = 1 and FocalAdhesions = 1 and Stress_Fibers = 1 and ApicalBasal_Pol = 0 or J_acatenin = 1 and FocalAdhesions = 1 and Stress_Fibers = 1 and ApicalBasal_Pol = 1 and Lats1_2 = 0 or J_acatenin = 1 and FocalAdhesions = 1 and Stress_Fibers = 1 and ApicalBasal_Pol = 1 and Lats1_2 = 1 and AMOT = 0 or J_acatenin = 1 and FocalAdhesions = 1 and Stress_Fibers = 1 and ApicalBasal_Pol = 1 and Lats1_2 = 1 and AMOT = 1 and Merlin = 0; otherwise 0
   inputs: J_acatenin (inhibits), FocalAdhesions (activates), Stress_Fibers (activates), ApicalBasal_Pol (inhibits), Lats1_2 (inhibits), AMOT (inhibits), Merlin (inhibits)
- TRIO: level 1 if YAP = 1; otherwise 0
   inputs: YAP (activates)
- WT1: level 1 if YAP = 1; otherwise 0
   inputs: YAP (activates)
- TAZ: level 1 if J_acatenin = 0 and Stress_Fibers = 1 or J_acatenin = 1 and Stress_Fibers = 1 and ApicalBasal_Pol = 0 or J_acatenin = 1 and Stress_Fibers = 1 and ApicalBasal_Pol = 1 and Lats1_2 = 0 or J_acatenin = 1 and Stress_Fibers = 1 and ApicalBasal_Pol = 1 and Lats1_2 = 1 and AMOT = 0 or J_acatenin = 1 and Stress_Fibers = 1 and ApicalBasal_Pol = 1 and Lats1_2 = 1 and AMOT = 1 and Merlin = 0; otherwise 0
   inputs: J_acatenin (inhibits), Stress_Fibers (activates), ApicalBasal_Pol (inhibits), Lats1_2 (inhibits), AMOT (inhibits), Merlin (inhibits)
- Ecadherin_mRNA_H: level 1 if YAP = 0 and Ecadherin_mRNA = 1 or YAP = 1 and WT1 = 0 and Ecadherin_mRNA = 1; otherwise 0
   inputs: YAP (inhibits), WT1 (inhibits), Ecadherin_mRNA (activates)
- ApicalBasal_Pol: level 1 if CellDensity_High = 1 and ECM = 1 and Nectin3 = 1 and J_Ecadherin = 1 and J_bcatenin = 1 and J_acatenin = 1 and Ecadherin_mRNA_H = 0 and Horizontal_Pol = 0 or CellDensity_High = 1 and ECM = 1 and Nectin3 = 1 and J_Ecadherin = 1 and J_bcatenin = 1 and J_acatenin = 1 and Ecadherin_mRNA_H = 1; otherwise 0
   inputs: CellDensity_High (activates), ECM (activates), Nectin3 (activates), J_Ecadherin (activates), J_bcatenin (activates), J_acatenin (activates), Ecadherin_mRNA_H (activates), Horizontal_Pol (inhibits)
- Mst1_2: level 1 if ApicalBasal_Pol = 1; otherwise 0
   inputs: ApicalBasal_Pol (activates)
- Lats1_2: level 1 if Mst1_2 = 1 and Merlin = 1; otherwise 0
   inputs: Mst1_2 (activates), Merlin (activates)
- AMOT: level 1 if Lats1_2 = 1 and Merlin = 1; otherwise 0
   inputs: Lats1_2 (activates), Merlin (activates)
- miR_29c: level 1 if YAP = 1; otherwise 0
   inputs: YAP (activates)
- PTEN_c: level 1 if ERK = 0 and S6K = 0 and GSK3 = 0 and miR_29c = 0 or ERK = 0 and S6K = 1 and miR_29c = 0 or ERK = 1 and S6K = 1 and GSK3 = 0 and miR_29c = 0; otherwise 0
   inputs: ERK (inhibits), S6K (activates), GSK3 (inhibits), miR_29c (inhibits)
- Merlin: level 1 if AKT_H = 0 and ILK = 0 and J_bcatenin = 1 and J_acatenin = 1 or AKT_H = 0 and ILK = 1 and J_bcatenin = 1 and J_acatenin = 1 and PAK1 = 0; otherwise 0
   inputs: AKT_H (inhibits), ILK (inhibits), J_bcatenin (activates), J_acatenin (activates), PAK1 (inhibits)
- IQGAP1_LeadingE: level 1 if CellDensity_High = 0 and Grb2 = 0 and FocalAdhesions = 1 and Horizontal_Pol = 0 and Rac1 = 1 or CellDensity_High = 0 and Grb2 = 0 and FocalAdhesions = 1 and Horizontal_Pol = 1 or CellDensity_High = 0 and Grb2 = 1 and FocalAdhesions = 1; otherwise 0
   inputs: CellDensity_High (inhibits), Grb2 (activates), FocalAdhesions (activates), Horizontal_Pol (activates), Rac1 (activates)
- Horizontal_Pol: level 1 if ECM = 1 and FAK = 1 and FocalAdhesions = 1 and TAZ = 1 and ApicalBasal_Pol = 0 and IQGAP1_LeadingE = 1; otherwise 0
   inputs: ECM (activates), FAK (activates), FocalAdhesions (activates), TAZ (activates), ApicalBasal_Pol (inhibits), IQGAP1_LeadingE (activates)
- Rac1: level 1 if Stiff_ECM = 0 and Nectin3 = 0 and Necl5 = 1 and FocalAdhesions = 1 and TRIO = 1 and Horizontal_Pol = 1 and miR_34 = 0 and Casp3 = 0 or Stiff_ECM = 0 and Nectin3 = 0 and Necl5 = 1 and FocalAdhesions = 1 and TRIO = 1 and Horizontal_Pol = 1 and miR_34 = 1 and miR_200 = 0 and Casp3 = 0 or Stiff_ECM = 0 and Nectin3 = 1 and Necl5 = 1 and J_Ecadherin = 0 and FocalAdhesions = 1 and TRIO = 1 and Horizontal_Pol = 1 and miR_34 = 0 and Casp3 = 0 or Stiff_ECM = 0 and Nectin3 = 1 and Necl5 = 1 and J_Ecadherin = 0 and FocalAdhesions = 1 and TRIO = 1 and Horizontal_Pol = 1 and miR_34 = 1 and miR_200 = 0 and Casp3 = 0 or Stiff_ECM = 0 and Nectin3 = 1 and Necl5 = 1 and J_Ecadherin = 1 and FocalAdhesions = 1 and TRIO = 1 and Merlin = 0 and Horizontal_Pol = 1 and miR_34 = 0 and Casp3 = 0 or Stiff_ECM = 0 and Nectin3 = 1 and Necl5 = 1 and J_Ecadherin = 1 and FocalAdhesions = 1 and TRIO = 1 and Merlin = 0 and Horizontal_Pol = 1 and miR_34 = 1 and miR_200 = 0 and Casp3 = 0 or Stiff_ECM = 1 and Necl5 = 1 and FocalAdhesions = 1 and TRIO = 1 and Horizontal_Pol = 1 and Casp3 = 0; otherwise 0
   inputs: Stiff_ECM (activates), Nectin3 (inhibits), Necl5 (activates), J_Ecadherin (inhibits), FocalAdhesions (activates), TRIO (activates), Merlin (inhibits), Horizontal_Pol (activates), miR_34 (inhibits), miR_200 (inhibits), Casp3 (inhibits)
- PAK1: level 1 if Rac1 = 1; otherwise 0
   inputs: Rac1 (activates)
- Fast_Migration: level 1 if FocalAdhesions = 1 and Stress_Fibers = 1 and Horizontal_Pol = 1 and PAK1 = 1; otherwise 0
   inputs: FocalAdhesions (activates), Stress_Fibers (activates), Horizontal_Pol (activates), PAK1 (activates)
- IKKa: level 1 if AKT_H = 1; otherwise 0
   inputs: AKT_H (activates)
- NfkB: level 1 if PAK1 = 0 and IKKa = 1 or PAK1 = 1; otherwise 0
   inputs: PAK1 (activates), IKKa (activates)
- c_Myb: level 1 if NfkB = 0 and E2F1 = 1 or NfkB = 1; otherwise 0
   inputs: NfkB (activates), E2F1 (activates)
- MCRIP1: level 1 if ERK = 0; otherwise 0
   inputs: ERK (inhibits)
- N_bcatenin: level 1 if GSK3 = 0 and Casp3 = 0 or GSK3 = 1 and ApicalBasal_Pol = 0 and Casp3 = 0; otherwise 0
   inputs: GSK3 (inhibits), ApicalBasal_Pol (inhibits), Casp3 (inhibits)
- TGF_bRII: level 1 if CellDensity_Low = 0 and TGFb_ext = 0 and Self_Loop = 1 and TGFb_secr = 1 or CellDensity_Low = 0 and TGFb_ext = 1 or CellDensity_Low = 1 and TGFb_ext = 0 and TGFb_secr = 1 or CellDensity_Low = 1 and TGFb_ext = 1; otherwise 0
   inputs: CellDensity_Low (activates), TGFb_ext (activates), Self_Loop (activates), TGFb_secr (activates)
- TGF_bRI: level 1 if CellDensity_Low = 0 and TGFb_ext = 0 and Self_Loop = 1 and TGF_bRII = 1 and TGFb_secr = 1 or CellDensity_Low = 0 and TGFb_ext = 1 and TGF_bRII = 1 or CellDensity_Low = 1 and TGFb_ext = 0 and TGF_bRII = 1 and TGFb_secr = 1 or CellDensity_Low = 1 and TGFb_ext = 1 and TGF_bRII = 1; otherwise 0
   inputs: CellDensity_Low (activates), TGFb_ext (activates), Self_Loop (activates), TGF_bRII (activates), TGFb_secr (activates)
- SMAD2_3_4: level 1 if SPRY2 = 0 and YAP = 0 and ApicalBasal_Pol = 0 and TGF_bRII = 1 and TGF_bRI = 1 or SPRY2 = 0 and YAP = 1 and TAZ = 0 and ApicalBasal_Pol = 0 and TGF_bRII = 1 and TGF_bRI = 1 or SPRY2 = 0 and YAP = 1 and TAZ = 1 and TGF_bRII = 1 and TGF_bRI = 1; otherwise 0
   inputs: SPRY2 (inhibits), YAP (activates), TAZ (activates), ApicalBasal_Pol (inhibits), TGF_bRII (activates), TGF_bRI (activates)